Olfr18 (MGI:MGI:109317)
Organism: Mus musculus
Type: Gene Ontology causal activity model

Annotated activities:
- Or7e178 acts causally upstream of or within sensory perception of smell [PMID 14611657]
- Or7e178 acts causally upstream of or within G protein-coupled receptor signaling pathway [PMID 14611657]
- Or7e178 has olfactory receptor activity [PMID 14611657]
Other statements:
- Or7e178 (located in membrane) [PMID 14611657]